MNXR104876: 4-trimethylaminobutyraldehyde dehydrogenase

Reaction: NADH + 2 H(+) + 4-(trimethylamino)butanoate = NAD(+) + 4-(trimethylamino)butanal + H2O
Mass and charge balanced.
Compounds:
- NADH (MNXM10; chebi:57945), C21H27N7O14P2, charge -2, SMILES NC(=O)C1=CN([C@@H]2O[C@H](COP(=O)([O-])OP(=O)([O-])OC[C@H]3O[C@@H](N4C=NC5=C4N=CN=C5N)[C@H](O)[C@@H]3O)[C@@H](O)[C@H]2O)C=CC1
- H(+) (MNXM1; mnx:PROTON), H, charge 1, SMILES [H+]
- 4-(trimethylamino)butanoate (MNXM738927; chebi:16244), C7H15NO2, charge 0, SMILES C[N+](C)(C)CCCC(=O)[O-]
- NAD(+) (MNXM8; chebi:57540), C21H26N7O14P2, charge -1, SMILES NC(=O)C1=CC=C[N+]([C@@H]2O[C@H](COP(=O)([O-])OP(=O)([O-])OC[C@H]3O[C@@H](N4C=NC5=C4N=CN=C5N)[C@H](O)[C@@H]3O)[C@@H](O)[C@H]2O)=C1
- 4-(trimethylamino)butanal (MNXM940; chebi:18020), C7H16NO, charge 1, SMILES C[N+](C)(C)CCCC=O
- H2O (WATER; mnx:WATER), H2O, charge 0, SMILES [H]O[H]
EC numbers: 1.2.1.3 (aldehyde dehydrogenase (NAD(+))); 1.2.1.47 (4-trimethylammoniobutyraldehyde dehydrogenase)

The same reaction in each source database:
- BiGG TMABADH (4-trimethylaminobutyraldehyde dehydrogenase): 2 H+ + Nicotinamide adenine dinucleotide - reduced + 4-Trimethylammoniobutanoate = H2O H2O + Nicotinamide adenine dinucleotide + 4-Trimethylammoniobutanal
- KEGG R03283 (4-trimethylammoniobutanal:NAD+ 1-oxidoreductase; 4-trimethylammoniobutanal:NAD+ oxidoreductase): 4-Trimethylammoniobutanal + NAD+ + H2O <=> 4-Trimethylammoniobutanoate + NADH + H+
- MetaCyc 1.2.1.47-RXN: 4-trimethylammoniobutanal + NAD+ + H2O => gamma-butyrobetaine + NADH + 2 H+
- Rhea 17985: 4-(trimethylamino)butanal + NAD(+) + H2O = 4-(trimethylamino)butanoate + NADH + 2 H(+)
- SABIO-RK 3102: NAD+ + H2O + 4-Trimethylammoniobutanal = NADH + H+ + 4-Trimethylammoniobutanoate
- ModelSEED rxn02350 (4-Trimethylammoniobutanal:NAD+ 1-oxidoreductase; 4-N-trimethylaminobutyraldehyde dehydrogenase; 4-Trimethylammoniobutanal:NAD+ oxidoreductase; 4-trimethylaminobutyraldehyde dehydrogenase; 4-trimethylammoniobutanal:NAD+ 1-oxidoreductase; 4-trimethylammoniobutyraldehyde dehydrogenase; R03283): H2O + NAD + 4-Trimethylammoniobutanal = NADH + 2 H+ + gamma-butyrobetaine
- VMH TMABADH: Water + Nicotinamide adenine dinucleotide + 4-trimethylammoniobutanal => 2 h + Nicotinamide adenine dinucleotide - reduced + 4-(trimethylammonio)butanoate
